benthiocarb
Rattus norvegicus, Comparative Toxicogenomics Database, MeSH C037925

Benthiocarb results in decreased activity of protein:
- Ache (PMID 2775302)

Effects on cell and tissue processes:
- benthiocarb results in decreased ATP hydrolysis activity, in Brain (PMID 2476098, 2528350, 2550004)
- Cysteine inhibits the reaction [benthiocarb results in decreased ATP hydrolysis activity], in Brain (PMID 2476098)
- pyridine-2-aldoxime inhibits the reaction [benthiocarb results in decreased ATP hydrolysis activity], in Brain (PMID 2476098)
- pyridine-4-aldoxime inhibits the reaction [benthiocarb results in decreased ATP hydrolysis activity], in Brain (PMID 2476098)
- benthiocarb results in decreased branched-chain-amino-acid transaminase activity, in Brain (PMID 2665746)
- benthiocarb results in decreased branched-chain-amino-acid transaminase activity, in Liver (PMID 2665746)
- benthiocarb results in decreased cytochrome-c oxidase activity, in Liver (PMID 2818608)
- benthiocarb results in decreased cytochrome-c oxidase activity, in Neurons (PMID 2818608)
- benthiocarb results in decreased succinate dehydrogenase activity, in Brain (PMID 2353920)
